Type: peptide

Targets:
- SST1 receptor [Sstr1] (agonist, full agonist; pKd 9.2; mouse; PMID 8769370)
- SST2 receptor [Sstr2] (agonist, full agonist; pKd 9.0; rat; PMID 6125148)
- SST2 receptor [Sstr2] (agonist, full agonist; pKd 9.2; mouse; PMID 8769370)
- SST4 receptor [SSTR4] (agonist, full agonist; pKd 9.0; human; PMID 8483934)
- SST5 receptor [Sstr5] (agonist, full agonist; pKd 10.0; rat; PMID 8078491)
- SST5 receptor [SSTR5] (agonist, full agonist; pKd 10.0; human; PMID 8078491)

Ligand: [125I]Tyr11-SRIF-14